domiphen
Oryctolagus cuniculus, Comparative Toxicogenomics Database, MeSH C007556

Effects on cell and tissue processes:
- domiphen results in increased negative regulation of heart rate, in Heart (PMID 34592322)
- domiphen results in increased negative regulation of membrane depolarization during cardiac muscle cell action potential, in Heart Ventricles (PMID 34592322)
- domiphen results in increased negative regulation of membrane repolarization during ventricular cardiac muscle cell action potential, in Heart Ventricles (PMID 34592322)
- domiphen results in increased negative regulation of systemic arterial blood pressure, in Heart Ventricles (PMID 34592322)
- domiphen results in increased negative regulation of ventricular cardiac muscle cell action potential, in Heart Ventricles (PMID 34592322)
